Glycine biosynthesis in Rickettsia prowazekii (strain Madrid E)

Class: Amino-acid biosynthesis

Sub-pathway: glycine from L-serine
Step 1 of 1: Serine hydroxymethyltransferase, gene glyA (RP743), UniProt O08370, EC 2.1.2.1
  (6R)-5,10-methylene-5,6,7,8-tetrahydrofolate + glycine + H2O = (6S)-5,6,7,8-tetrahydrofolate + L-serine [RHEA:15481]
  Cofactors: pyridoxal 5'-phosphate
  Location: Cytoplasm
  Function: Catalyzes the reversible interconversion of serine and glycine with tetrahydrofolate (THF) serving as the one-carbon carrier. This reaction serves as the major source of one-carbon groups required for the biosynthesis of purines, thymidylate, methionine, and other important biomolecules. Also exhibits THF-independent aldolase activity toward beta-hydroxyamino acids, producing glycine and aldehydes, via a retro-aldol mechanism.
  Evidence for the pathway: by sequence model
